Isosorbide Dinitrate
Bos taurus, Comparative Toxicogenomics Database, MeSH D007548

Isosorbide Dinitrate results in decreased expression of protein:
- PRKG1 (PMID 9366573)
